Pathway figure: Kynurenine Pathway in Acute Kidney Injury and Chronic Kidney Disease
Paper: The Kynurenine Pathway in Acute Kidney Injury and Chronic Kidney Disease. Hai Ning Wee, et al. Am J Nephrol. 2021 Dec;52(10-11):771-787. PMC8743908, F3

Caption: KP activation by CTLA-4-Ig in dendritic cells and their effects on T lymphocytes. CTLA-4-Ig engages B7 receptor on dendritic cells to induce the production of IFN-γ and promote the upregulation of IDO and activation of KP. This leads to an accumulation of the KP metabolites and a depletion of TRP, which can activate Tregs (1), induce apoptosis of T cells (2), and inhibit the proliferation of T cells (3). B7, B7 costimulatory molecule; CTLA-4-Ig, Cytotoxic T lymphocyte-associated antigen-4-immunoglobulin; IDO, indoleamine 2,3-dioxygenase; IFN-γ, interferon-gamma; IFN-γR, interferon-gamma receptor; MHC, major histocompatibility complex; NF-κB, nuclear factor kappa-light-chain-enhancer of activated B cells; Tregs, regulatory T cells; TCR, T-cell receptor; KP, kynurenine pathway; TRP, tryptophan. (Adapted from Finger and Bluestone [] and created with BioRender.com.)
